EC 1.14.14.25, cholesterol 24-hydroxylase (SABIO-RK enzyme)
Other names: cholesterol,NADPH:oxygen oxidoreductase (24-hydroxylating); cholesterol 24-monooxygenase; CYP46; CYP46A1; cholesterol 24S-hydroxylase; cytochrome P450 46A1
Class: Oxidoreductases > Acting on paired donors with incorporation of molecular oxygen > With reduced flavin or flavoprotein as one donor, and incorporation of one atom of oxygen

Reactions measured:
- H+ + NADPH + O2 + Cholesterol <-> H2O + NADP+ + 24(S)-Hydroxycholesterol
- H+ + NADPH + O2 + 24(S)-Hydroxycholesterol <-> H2O + NADP+ + Dihydroxycholesterol
- H+ + NADPH + O2 + Bufuralol <-> H2O + NADP+ + 1-Hydroxy bufuralol
- H+ + NADPH + O2 + Progesterone <-> H2O + NADP+ + 17alpha-Hydroxyprogesterone
- H+ + NADPH + O2 + Dextromethorphan <-> H2O + NADP+ + 3-Methoxydextrorphanin
- H+ + NADPH + O2 + Dextromethorphan <-> H2O + NADP+ + Dextrorphan
- H+ + NADPH + O2 + Cortisol <-> Unknown + H2O + NADP+
- H+ + NADPH + O2 + Diclofenac <-> H2O + NADP+ + 4'-Hydroxydiclofenac
- H+ + NADPH + O2 + Phenacetin <-> H2O + Ethanol + NADP+ + Acetaminophen
- H+ + NADPH + O2 + Testosterone <-> H2O + NADP+ + 6beta-Hydroxytestosterone
- H+ + NADPH + O2 + Testosterone <-> H2O + NADP+ + 2-Hydroxytestosterone
- H+ + NADPH + O2 + Testosterone <-> H2O + NADP+ + 16beta-Hydroxytestosterone